Altered Stress Response Signaling leads to Altered, Nitric Oxide Levels
Key event relationship 3317, AOP-Wiki
Upstream event: Altered Stress Response Signaling
Downstream event: Altered, Nitric Oxide Levels

Taxa (evidence): human (low), mouse (moderate), rat (moderate)
Life stages: Adult (low), Not Otherwise Specified (moderate)
Sex: Male (low), Female (low), Unspecific (moderate)

Part of:
- Deposition of energy leads to abnormal vascular remodeling (AOP 470)

Description:
Multiple stress response signaling pathways can regulate nitric oxide (NO) levels. The phosphatidylinositol 3-kinase (PI3K)/Akt pathway can activate nitric oxide synthase (NOS), an enzyme that produces NO, through phosphorylation (Hemmings & Restuccia 2012; Nagane et al., 2021). The RhoA/Rho kinase (ROCK) pathway inhibits both the expression and phosphorylation of NOS (Yao et al., 2010). Furthermore, the renin-angiotensin-aldosterone system (RAAS) can both inhibit NOS to reduce vasodilation and activate NOS as a countermeasure for vasoconstriction (Millatt, Abdel-Rahman & Siragy, 1999). The extracellular signal-regulated protein kinase 5 (ERK5)/kruppel-like factor 2 (KLF2) pathway can increase transcription of endothelial NOS (eNOS), which results in increased NO levels (Paudel, Fusi & Schmidt, 2021). Lastly, the acidic sphingomyelinase/ceramide pathway can activate NADPH oxidase (NOX) production of reactive oxygen species (ROS) that react with NO, resulting in lower NO levels (Soloviev & Kizub, 2019). Alterations in these pathways will result in altered NO levels.

Weight of evidence:
Overall weight of evidence: Moderate

Biological plausibility:
The biological plausibility surrounding the connection between altered stress response signaling and altered NO levels is well-supported by the literature. Studies have shown that altered stress response signaling lead to altered NO levels (Azimzadeh et al., 2015; Azimzadeh et al., 2017; Hasan, Radwan & Galal, 2019; Shi et al., 2012; Siamwala et al., 2010).
Multiple stress response signaling pathways can influence NO levels. Under normal physiological conditions, the PI3K/Akt pathway is regulated by various growth factors and other signaling molecules to modulate eNOS phosphorylation and therefore NO production (Hemmings & Restuccia, 2012). Phosphorylation of eNOS can affect its function. Phosphorylation at Ser1177 activates the enzyme, while phosphorylation at Thr495 acts in reverse and decreases enzymatic activity instead (Forstermann, 2010; Nagane et al., 2021). In endothelial cells, Thr495 is constitutively phosphorylated by kinases like protein kinase C (PKC) (Forstermann, 2010). Following Akt activation, eNOS is phosphorylated on Ser1177 to activate the enzyme and thus NO production is upregulated (Karar & Maity, 2011). Although peroxisome proliferator-activated receptor α (PPARα) can increase eNOS directly through transcription, it can also increase vascular endothelial growth factor (VEGF) (Du, Wagner & Wagner, 2020), which can activate the PI3K pathway to activate eNOS (Hicklin & Ellis, 2005). Alternatively, activation of the RhoA/ROCK pathway leads to a decrease in NO bioavailability (Yao et al., 2010). The RhoA/ROCK pathway causes eNOS mRNA destabilization and prevents Ser1177 eNOS phosphorylation by Akt (Yao et al., 2010). However, phosphorylation of RhoGDI, a regulator in the RhoA/ROCK pathway, causes increased affinity to GTP-RhoA, sequestering the active form of RhoA and preventing eNOS inhibition (Dovas & Couchman, 2005). The RAAS pathway results in the production of angiotensin II (AngII) which can cause various downstream effects on vascular homeostasis, including inducing vasoconstriction (Millatt, Abdel-Rahman & Siragy, 1999). AngII can downregulate eNOS Ser1177 phosphorylation to prevent vasodilation (Ding et al., 2020; Millatt, Abdel-Rahman & Siragy, 1999), or activate eNOS as a corrective measure (Millatt, Abdel-Rahman & Siragy, 1999). As a result, depending on the mechanism, NO levels can either increase or decrease after AngII stimulation. The ERK5/KLF2 pathway results in activation of the KLF2 transcription factor, which increases transcription of eNOS (Paudel, Fusi & Schmidt, 2021).

Empirical evidence:
The empirical evidence to support this KER is provided by in vivo mouse and rat models and in vitro models of human coronary artery endothelial cell (HCAECs), human umbilical vein endothelial cells (HUVECs), and EA.hy96 cells (a hybrid of HUVECs and A549 cells). The effects of altered stress response signaling on the levels of NO as well as inducible NOS (iNOS) and eNOS have been investigated. These studies examined levels of signaling molecules in insulin-dependent PI3K/Akt pathway such as IGFR1, PPARα, PI3K, Akt, and the phosphorylated versions of each (Azimzadeh et al., 2015; Azimzadeh et al., 2021; Shi et al., 2012), RAAS pathway indicator, AngII (Hasan, Radwan & Galal, 2019), phosphorylated Rho GDP-dissociation inhibitor (p-RhoGDI) in the RhoA/ROCK pathway (Azimzadeh et al., 2017), ERK5 and KLF2 (Sadhukhan et al., 2020), and the effect they have on NO. The studies used stressors such as X-rays (Azimzadeh et al., 2015; Azimzadeh et al., 2017; Azimzadeh et al., 2021), gamma rays (Hasan, Radwan & Galal, 2019; Sadhukhan et al., 2020) and altered gravity (Shi et al., 2012; Siamwala et al., 2010).
Dose Concordance
There is moderate evidence to demonstrate dose concordance between altered stress response signaling leading to altered NO levels. Activated RhoA reduces the activity and abundance of eNOS (Yao et al., 2010). HCAECs irradiated with 0.5 Gy demonstrated a 0.7-fold decrease in p-RhoGDI, a 0.6-fold decrease in p-eNOS and a 0.8-fold decrease in cellular NO, 7 days after exposure (Azimzadeh et al., 2017). The decrease in p-RhoGDI, involved in the RhoA/ROCK pathway, was correlated with a decrease in p-eNOS and NO (Azimzadeh et al., 2017). HSP90, a protein that binds to and activates eNOS (Karar & Maity, 2011), decreased 0.8-fold following 0.5 Gy X-ray irradiation (Azimzadeh et al., 2017).
High doses (>2 Gy) also show dose concordance between altered stress response signaling and altered NO levels. X-ray irradiation of BAECs and HUVECs caused a 5.6-fold increase in p-Akt/Akt after 6 Gy (Sonveaux et al., 2003). eNOS increased 3-fold after 6 Gy, while p-eNOS increased 1.2-fold after 2 Gy and 1.7-fold after 6 Gy (Sonveaux et al., 2003). Although the p-Akt/Akt ratio was not significantly increased after 2 Gy, p-Akt alone had increased, indicating changes in the PI3K/Akt pathway had occurred at 2 Gy. Therefore, a decrease in PI3K/Akt pathway proteins, such as p-IGFR1, p-Akt and p-PI3K are correlated with decreases in p-eNOS and NO (Azimzadeh et al., 2015), while an increase in p-Akt correlates with increases in eNOS and p-eNOS (Shi et al., 2012; Sonveaux et al., 2003). In rat blood serum, 6 Gy gamma ray irradiation led to a 1.4-fold increase in AngII and aldosterone levels and a 3.3-fold increase in iNOS expression indicating that a change in the RAAS pathway can lead to altered NO levels (Hasan, Radwan & Galal, 2019).
Mice that received high dose (8 or 16 Gy) X-ray irradiation on the heart showed alterations in the levels of signalling proteins involved in the PI3K/Akt pathway, including a 0.4 and 0.3-fold decrease of p-IGFR1, a 0.5-fold decrease of PI3K, a 0.2 and 0.1-fold decrease of p-Akt and a 0.6 and 0.2-fold decrease of p-eNOS at 8 Gy and 16 Gy, respectively (Azimzadeh et al., 2015). Concurrently to changes to PI3K/Akt pathway signaling molecules, the level of serum NO decreased 0.3-fold and 0.3-fold following 8 Gy and 16 Gy X-ray irradiation, respectively (Azimzadeh et al., 2015). As well, following X-ray irradiation, the ERK/MAPK pathway decreased 0.5-fold at 16 Gy and the p38/MAPK pathway increased 1.3-fold at 16 Gy (Azimzadeh et al., 2015). X-ray irradiation in mice at 16 Gy also inhibited PPARα resulting in decreased activity and phosphorylation of eNOS through the PI3K/Akt pathway and decreased NO levels (Azimzadeh et al., 2021). This study also showed an increase in p-ERK, and p-p38 at 16 Gy (Azimzadeh et al., 2021). After irradiation of HUVECs with 10 or 12 Gy, p-ERK5, KLF2 and eNOS were all found to decrease after fractionated doses, while KLF2 and eNOS both decreased after acute doses (Sadhukhan et al., 2020).
Microgravity in HUVEC-C was simulated by a clinostat using rotation at a slow speed to negate centrifugal force. Following clinorotation, levels of eNOS and p-eNOS expression were significantly increased by 5.2-fold and 5.5-fold, respectively. As well, p-Akt increased by 2.9-fold after exposure to simulated microgravity in HUVEC-C (Shi et al., 2012).
Time Concordance
There is some evidence to demonstrate time concordance between altered stress response signaling leading to altered NO levels. After 0.5 Gy X-ray of HCAECs, p-Rho-GDI significantly decreased after 1 day, while NO was not significantly lower after 1 day (Azimzadeh et al., 2017). After 24 h, p-Akt was increased, while eNOS was increased 24 and 48 h after X-ray irradiation of BAECs and HUVECs (Sonveaux et al., 2003). After 7 days, p-Rho-GDI decreased further and NO showed a significant decrease. HUVECs irradiated with 10 or 12 Gy acute or fractionated X-rays showed decreased levels of p-ERK5, KLF2 and eNOS at 4 h, and decreased KLF2 and eNOS at 24 h after irradiation (Sadhukhan et al., 2020).
Incidence Concordance
The evidence of incidence concordance for this relationship is moderate, as a few studies demonstrated incidence concordance. In mice hearts irradiated with X-rays, p-Akt, the direct upstream activator of eNOS, decreased 0.2-fold after 8 Gy and 0.1-fold after 16 Gy, while NO decreased 0.3-fold after 8 Gy and 0.2-fold after 16 Gy (Azimzadeh et al., 2015). Similarly, after 0.5 Gy X-ray irradiation of HCAECs, p-RhoGDI decreased 0.7-fold while NO decreased 0.8-fold (Azimzadeh et al., 2017). X-ray irradiation of BAECs and HUVECs at 6 Gy resulted in a 5.6-fold increase in the ratio of p-Akt/Akt and a 3-fold increase to p-eNOS (Sonveaux et al., 2003).
Essentiality
Several studies have investigated the essentiality of various signalling pathways in altering NO levels. Under normal conditions, the phosphorylation of eNOS by the PI3K/Akt pathway activates NOS, resulting in NO production. LY294002 treatment, a PI3K inhibitor, led to significant decreases in eNOS and p-eNOS levels in HUVEC-C samples (Shi et al., 2012). After exposure to simulated microgravity by clinorotation, LY294002 treatment led to decreased p-Akt levels to below control levels (Shi et al., 2012). The inhibition of the PI3K/Akt pathway with wortmanin, another PI3K inhibitor, also led to a 0.3-fold decrease in NO production (Siamwala et al., 2010). Irradiation inhibited PPARα and eNOS, while treatment with fenofibrate, a PPARα activator, kept both p-PPARα and NO at control levels (Azimzadeh et al., 2021).
Bradykinin-potentiating factor (BPF) is implicated in muscle contraction, inflammatory responses and angiotensin-converting enzyme (ACE) inhibition. ACE in endothelial cells converts AngI to AngII. Irradiation at 6 Gy led to increased iNOS, AngII, and aldosterone, while the subsequent treatment with BPF decreased all endpoints measured following irradiation, including the levels of iNOS, AngII, and aldosterone. The recovery of iNOS serum levels in 6 Gy gamma irradiated rats following BPF treatment indicates that the signaling pathways play a role in NO levels (Hasan, Radwan & Galal, 2019). In addition, bradykinin signaling through bradykinin receptor 2 (B2R) activates eNOS (Ancion et al., 2019). Nitrite concentration was found to increase after both microgravity and treatment with bradykinin (Siamwala et al., 2010).
Various inhibitors of the mevalonate pathway were used to recover KLF2 levels after irradiation, which resulted in increased KLF2 and eNOS levels (Sadhukhan et al., 2020).

Uncertainties and inconsistencies:
- Due to the high reactivity of NO, it can be difficult to obtain its direct measures (Luiking, Engelen & Deutz, 2010). The inconsistencies in NO levels may be attributed to the challenges in measuring NO. Directionality of NO changes cannot be compared between studies due to a variety of experimental conditions like stressor type, dose, dose rate, model and time course of the experiment.

Known modulating factors:
Modulating factor | Details | Effects on the KER | References
Drug | BPF (ACE inhibitor) | BPF treatment led to decreased iNOS, angiotensin II and aldosterone following irradiation. | Hasan, Radwan & Galal, 2019
Drug | LY294002 (PI3K inhibitor) | LY294002 treatment led to reduced phosphorylation of both Akt and eNOS. | Shi et al., 2012;
Drug | Wortmanin (PI3K inhibitor) | Wortmanin decreased NO production. | Siamwala et al., 2010
Drug | Fenofibrate (PPARα activator) | Treatment with PPARα prevented the decrease in eNOS levels after irradiation. | Azimzadeh et al., 2021
Drug | Atorvastatin (HMG-CoA reductase inhibitor) | Treatment with atorvastatin increased KLF2 and eNOS levels slightly. | Sadhukhan et al., 2020
Drug | Gamma tocotrienol (HMG-CoA reductase inhibitor) | Treatment with gamma tocotrienol prevented the radiation-induced decrease in KLF2 and eNOS levels. | Sadhukhan et al., 2020
Drug | Geranylgeranyltransferase I inhibitor 298 | Treatment with Geranylgeranyltransferase I inhibitor 298 prevented the radiation-induced decrease in KLF2 and eNOS levels. | Sadhukhan et al., 2020

Quantitative understanding:
The following are a few examples of quantitative understanding of the relationship. All data that is represented is statistically significant unless otherwise indicated.

Response-response relationship:
Dose/Incidence Concordance
Reference | Experiment Description | Result
Shi et al., 2012 | In vitro. Microgravity was stimulated with a clinostat using rotation at a slow speed to negate centrifugal force and simulate weightlessness. eNOS expression and Akt phosphorylation in HUVEC-C were measured by western blot. | After clinorotation, eNOS and p-eNOS expression increased by 5.2-fold and 5.5-fold respectively. p-Akt increased by 2.9-fold, while there was no significant change in Akt after clinorotation in HUVEC-C.
Hasan, Radwan & Galal, 2019 | In vivo. Rat heart serum were exposed to irradiation by 6 Gy Gamma rays. iNOS levels were measured by ELISA. RAAS indices, AngII and aldosterone, were also measured in serum by ELISA. | Irradiation with 6 Gy led to a 3.3-fold increase in iNOS expression, ~1.4-fold increase in AngII and aldosterone.
Azimzadeh et al., 2015 | In vivo. Mice were exposed to heart X-ray irradiation at either 8 or 16 Gy. Levels of proteins in the insulin-dependent PI3K/Akt pathway with and without phosphorylation were determined along with levels of NO and eNOS. Protein levels in various signaling pathways were measured using immunoblotting, and NO was measured using an ELISA assay. | Many key proteins in each pathway showed significant changes in abundance and phosphorylation after 8 and 16 Gy irradiation. For example, phosphorylation of the insulin receptor IGFR1 decreased 0.4-fold after 8 Gy and 0.2-fold after 16 Gy. Similarly, p-Akt decreased 0.2-fold at 8 Gy and 0.1-fold at 16 Gy. p-eNOS decreased 0.6-fold after 8 Gy and 0.2-fold after 16 Gy. The ERK/MAPK pathway was found decreased 0.5-fold at 16 Gy and the p38/MAPK pathway was found increased 1.3-fold at 16 Gy. NO decreased 0.3-fold after 8 Gy and 0.2-fold after 16 Gy.
Azimzadeh et al., 2017 | In vitro. HCAECs were irradiated with 0.5 Gy X-ray irradiation over 1 minute. Phosphorylated RhoGDI and eNOS levels were determined using immunoblotting, and NO levels were determined using ELISA assay. | p-RhoGDI decreased 0.7-fold, p-eNOS decreased 0.6-fold, HSP90 (positive regulator of eNOS) decreased 0.8-fold and NO decreased 0.8-fold after 0.5 Gy irradiation.
Sonveaux et al., 2003 | In vitro. Following X-ray irradiation of BAECs and HUVECs, levels of eNOS, p-eNOS, Akt, and p-Akt were measured with immunoblotting at various doses (0.86 Gy/min). | Compared to control, 24 h after irradiation, the ratio of p-Akt/Akt increased 1.3-fold after 2 Gy (not significant) and 5.6-fold after 6 Gy. eNOS increased 1.3-fold after 2 Gy (not significant), 2.1-fold after 4 Gy (not significant), 3-fold after 6 and 8 Gy, 4.3-fold after 10 Gy and 3.4-fold after 20 Gy. Compared to control, 24 h after irradiation, p-eNOS increased 1.2-fold after 2 Gy and 1.7-fold after 6 Gy.
Azimzadeh et al., 2021 | In vivo. Male C57BL/6J were irradiated with an acute dose of 16 Gy X-rays. Activation of the PI3K-Akt pathway was determined through p-PPARα (deactivated) levels from Ponceau S staining. eNOS activity and NO were measured using fluorometric assay and Griess assay, respectively. The level of proteins in MAPK pathways were determined by ELISA in heart tissue. | After 16 Gy, p-PPARα increased 1.3-fold. After 16 Gy, p-ERK increased 1.5-fold, and p-p38 increased 1.3-fold, eNOS was unchanged, p-eNOS decreased 0.8-fold and NO decreased to 65% of control levels.
Sadhukhan et al., 2020 | In vitro. HUVECs were irradiated with various regimens and doses of gamma radiation. Signaling from the ERK5/KLF2 pathway was determined through KLF2 and p-ERK5 levels from western blot. eNOS levels were determined by western blot. Fractionated doses were separated by 24 h. | p-ERK5 decreased 0.6-fold after 5 doses of 2 Gy, increased 1.5-fold after acute 10 Gy, decreased 0.5-fold after 5 doses of 2.5 Gy, and increased 1.3-fold after acute 12.5 Gy. KLF2 and eNOS showed similar responses and were often slightly decreased after acute doses.

Time scale:
Time Concordance
Reference | Experiment Description | Result
Azimzadeh.et al., 2017 | In vitro. AECs were irradiated with 0.5 Gy X-rays over 1 minute. Phosphorylated RhoGDI and eNOS levels were determined using immunoblotting, and NO levels were determined using ELISA assay. Measurements were taken after 1, 7 or 14 days. | p-RhoGDI significantly decreased after 1 day, while NO only significantly decreased after 7 days. However, p-eNOS significantly decreased after 1 day.
Sonveaux et al., 2003 | In vitro. Levels of eNOS, p-eNOS, Akt, and p-Akt after X-ray irradiation of BAECs and HUVECs were measured with immunoblotting at various doses (0.86 Gy/min). | p-Akt was significantly increased 24 h after irradiation, while eNOS was significantly increased after 12, 24, and 48 h and p-eNOS was significantly increased after 24 h.
Sadhukhan et al., 2020 | In vitro. HUVECs were irradiated with various regimens and doses of gamma radiation. Fractionated doses were separated by 24 h. Signaling from the ERK5/KLF2 pathway was determined through KLF2 and p-ERK5 levels from western blot. eNOS levels were determined by western blot. Measurements were taken 4 or 24 h post-irradiation. | After 4 h, p-ERK5 decreased 0.6-fold after 5 doses of 2 Gy, increased 1.5-fold after acute 10 Gy, decreased 0.5-fold after 5 doses of 2.5 Gy, and increased 1.3-fold after acute 12.5 Gy. Both KLF2 and eNOS decreased similar to p-ERK5 after 4 h and were slightly decreased after 24 h.

Feedback loops:
Not Identified

Taxonomic applicability:
The majority of the evidence for this KER is from rat and mouse models. Most evidence regarding sex and lifestage is unspecified with a small amount of evidence from adult models.

References:
Ancion, A. et al. (2019), “A Review of the Role of Bradykinin and Nitric Oxide in the Cardioprotective Action of Angiotensin-Converting Enzyme Inhibitors: Focus on Perindopril”, Cardiology and Therapy, Vol. 8/2, Springer, London, https://doi.org/10.1007/S40119-019-00150-W.
Azimzadeh, O. et al. (2021), “Activation of pparα by fenofibrate attenuates the effect of local heart high dose irradiation on the mouse cardiac proteome”, Biomedicines, Vol. 9/12, Multidisciplinary Digital Publishing Institute, Basel, https://doi.org/10.3390/biomedicines9121845.
Azimzadeh, O. et al. (2017), “Proteome analysis of irradiated endothelial cells reveals persistent alteration in protein degradation and the RhoGDI and NO signalling pathways”, International Journal of Radiation Biology, Vol. 93/9, Informa, London, https://doi.org/10.1080/09553002.2017.1339332.
Azimzadeh, O. et al. (2015), “Integrative Proteomics and Targeted Transcriptomics Analyses in Cardiac Endothelial Cells Unravel Mechanisms of Long-Term Radiation-Induced Vascular Dysfunction”, Journal of Proteome Research, Vol. 14/2, American Chemical Society, Washington, https://doi.org/10.1021/pr501141b.
Ding, J. et al. (2020), “Angiotensin II Decreases Endothelial Nitric Oxide Synthase Phosphorylation via AT1R Nox/ROS/PP2A Pathway”, Frontiers in physiology, Vol.11, Frontiers Media SA, Lausanne, https://doi.org/10.3389/fphys.2020.566410.
Dovas, A. and J. R. Couchman (2005), “RhoGDI: multiple functions in the regulation of Rho family GTPase activities”, Biochemical Journal, Vol. 390, Portland Press, London, https://doi.org/10.1042/BJ20050104.
Du, S., N. Wagner and K. D. Wagner (2020), “The Emerging Role of PPAR Beta/Delta in Tumor Angiogenesis”, PPAR Research, Vol. 2020, Hindawi, London, https://doi.org/10.1155/2020/3608315.
Förstermann, U. (2010), “Nitric oxide and oxidative stress in vascular disease”, Pflugers Archiv : European journal of physiology, Vol. 459/6, Springer, London, https://doi.org/10.1007/s00424-010-0808-2.
Hasan, H. F., R. R. Radwan and S. M. Galal (2019), “Bradykinin‐potentiating factor isolated from Leiurus quinquestriatus scorpion venom alleviates cardiomyopathy in irradiated rats via remodelling of the RAAS pathway”, Clinical and Experimental Pharmacology and Physiology, Vol. 47/2, Wiley-Blackwell, Hoboken, https://doi.org/10.1111/1440-1681.13202.
Hemmings, B. A. and D. F. Restuccia (2012), “PI3K-PKB/Akt Pathway”, Cold Spring Harbor Perspectives in Biology, Vol. 4/9, Cold Spring Harbor Laboratory Press, Cold Spring Harbor, https://doi.org/10.1101/CSHPERSPECT.A011189.
Hicklin, D. J. and L. M. Ellis (2005), “Role of the Vascular Endothelial Growth Factor Pathway in Tumor Growth and Angiogenesis”, Journal of Clinical Oncology, Vol. 23/5, American Society of Clinical Oncology, Virginia, https://doi.org/10.1200/JCO.2005.06.081.
Karar, J. and A. Maity (2011), “PI3K/AKT/mTOR Pathway in Angiogenesis”, Frontiers in Molecular Neuroscience, Vol. 4, Frontiers Media SA, Lausanne, https://doi.org/10.3389/FNMOL.2011.00051.
Luiking, Y. C., M. P. Engelen and N. E. Deutz (2010), “Regulation of nitric oxide production in health and disease”, Current Opinion in Clinical Nutrition and Metabolic Care, Vol. 13/1, Lippincott Williams and Wilkins Ltd., Philadelphia, https://doi.org/10.1097/MCO.0b013e328332f99d.
Millatt, L. J., E. M. Abdel-Rahman and H. M. Siragy (1999), “Angiotensin II and nitric oxide: a question of balance”, Regulatory Peptides, Vol. 81/1-3, Elsevier, Amsterdam, https://doi.org/10.1016/S0167-0115(99)00027-0.
Nagane, M. et al. (2021), “DNA damage response in vascular endothelial senescence: Implication for radiation-induced cardiovascular diseases”, Journal of Radiation Research, Vol. 62/4, Oxford University Press, Oxford, https://doi.org/10.1093/JRR/RRAB032.  
Paudel, R., L. Fusi and M. Schmidt (2021), “The MEK5/ERK5 Pathway in Health and Disease”, International Journal of Molecular Sciences, Vol. 22/14, Multidisciplinary Digital Publishing Institute, Basel, https://doi.org/10.3390/ijms22147594.
Sadhukhan, R. et al. (2020), “Fractionated radiation suppresses Kruppel-like factor 2 pathway to a greater extent than by single exposure to the same total dose”, Scientific Reports, Vol. 10/1, Springer, London, https://doi.org/10.1038/s41598-020-64672-3.
Shi, F. et al. (2012), “Effects of Simulated Microgravity on Human Umbilical Vein Endothelial Cell Angiogenesis and Role of the PI3K-Akt-eNOS Signal Pathway”, PLoS ONE, Vol. 7/7, PLOS, San Francisco, https://doi.org/10.1371/journal.pone.0040365.
Siamwala, J. H. et al. (2010), “Simulated microgravity perturbs actin polymerization to promote nitric oxide-associated migration in human immortalized Eahy926 cells”, Protoplasma, Vol. 242/1, Springer, London, https://doi.org/10.1007/S00709-010-0114-Z.
Soloviev, A. I. and I.V. Kizub (2019), “Mechanisms of vascular dysfunction evoked by ionizing radiation and possible targets for its pharmacological correction”, Biochemical pharmacology, Vol. 159, Elsevier, Amsterdam, https://doi.org/10.1016/j.bcp.2018.11.019.
Sonveaux, P. et al. (2003), “Irradiation-induced Angiogenesis through the Up-Regulation of the Nitric Oxide Pathway: Implications for Tumor Radiotherapy”, Cancer Research, Vol. 63, American Association for Cancer Research, Philadelphia, https://aacrjournals.org/cancerres/article/63/5/1012/511021/Irradiation-induced-Angiogenesis-through-the-Up.
Yao, L. et al. (2010), “The role of RhoA/Rho kinase pathway in endothelial dysfunction”, Journal of Cardiovascular Disease Research, Vol. 1/4, Elsevier, Amsterdam, https://doi.org/10.4103/0975-3583.74258.